MNXR178744: TRANS-RXNAVI-26433.ce.brachyexp.CPD-3607_CPD-3607

Reaction: alpha-L-glucose (MNXM1368727) [side 1] = alpha-L-glucose (MNXM1368727) [side 2]
Mass and charge balanced. Transport between compartments.
Compounds:
- alpha-L-glucose (MNXM1368727; chebi:37630), C6H12O6, charge 0, SMILES OC[C@@H]1O[C@@H](O)[C@@H](O)[C@H](O)[C@H]1O

The same reaction in each source database:
- ModelSEED rxn29411 (TRANS-RXNAVI-26433.ce.brachyexp.CPD-3607_CPD-3607): L-Glucose [outside] = L-Glucose [inside]
